erythrose 4-phosphate
Homo sapiens, Comparative Toxicogenomics Database, MeSH C026959

Effects on cell and tissue processes:
- [shuanghuang shengbai affects carbohydrate metabolic process] which affects the abundance of erythrose 4-phosphate, in Lung, Cell Line, Tumor (PMID 36933457)
